Curated chemical-gene interactions, Comparative Toxicogenomics Database
Organism: Rattus norvegicus

The compound results in decreased expression of mRNA:
- A1cf, Aard, Aatf, Abcb9, Abi1, Abo, Acadvl, Ace, Acot2, Acr, Acsl3, Actn4, Actr3, Adap2, Adcyap1r1, Add3, Adipoq, Adra1d, Adra2c, Agtr1a, Agxt, Ahcy, Aif1, Akr1b7, Alas1, Alb, Aldob, Alox12, Amd1, Amhr2, Ankh, Anp32a, Anxa4, Aplnr, Aplp2, Apoa1, Apoa4, Apod, Aqp6, Arf5, Arfip1, Arg1, Arl4a, Arpp19, Arrb2, Asah1, Aspa, Atn1, Atp1a3, Atp2a3, Atp2b3, Atp2b4, Atp5f1a, Atp5f1b, Atp5po, Atxn3, Aurka, Avil, Azgp1, Baiap2, Bbs2, Bcar1, Bcas1, Bche, Bcl2a1, Bcl2l1, Bcl2l10, Bet1l, Birc2, Blcap, Blvra, Bmal1, Bmp2, Bpifa2f, Brinp1, Bspry, Ca3, Cacng1, Cacng2, Cacng3, Calca, Cand2, Capn1, Capn3, Capn8, Casp6, Casp9, Ccdc50, Ccl5, Ccn5, Ccr4, Cd47, Cd55, Cd8b, Cdc123, Cdc20, Cdc42bpb, Cdc5l, Cdh17, Cdh18, Cdk4, Cgref1, Chek1, Chn2, Chrna5, Chrnd, Chrne, Chrng, Cilk1, Cited2, Cldn11, Cldn7, Clic4, Clpb, Col1a2, Copb2, Coro6, Cox6a1, Cox8a, Cpa1, Cpg1, Cpq, Cpsf4, Cpz, Crh, Cript, Crk, Crnkl1, Crtac1, Crygd, Csf2, Csnk1a1, Csnk1g1, Ctsb, Ctsc, Ctsl, Cxcl6, Cxcr4, Cyb5a, Cyb5r3, Cybb, Cyp19a1, Cyp1a1, Cyp2a1, Cyp2b3, Cyp2c22, Cyp2d2, Cyp2d4, Cyp3a18, Cyp4b1 (PMID 18035473)
- Cysltr2, Cyth1, Cyth3, Dbt, Dclk1, Dclre1c, Ddit3, Ddt, Ddx25, Dffb, Dkk3, Dll1, Dmrt1, Dnajb9, Dpysl5, Drd5, Drp2, Dynlrb1, E2f5, Ech1, Eef1a1, Efna1, Eif2s1, Elob, Emb, Entpd2, Ephx2, Erg, Evl, Exoc5, Eya2, Ezr, F2rl1, F2rl2, Fbp1, Fez1, Fgf8, Fgfbp1, Fgl2, Fh, Flt1, Fntb, Folr1, Fth1, Fxyd6, Gal, Galnt9, Gapdh, Gas6, Gas7, Gch1, Gcsh, Gda, Gfm1, Ghrl, Gipr, Gjd2, Gk, Glp1r, Gls2, Gnas, Gne, Gnmt, Gnrh1, Got2, Gpd2, Gpha2, Gpr20, Gpr3, Gpx1, Grb7, Gria1, Gstm2, Gstm3, Gstt2, Gucy2d, RT1-M3-1, Haao, Hadh, Hes1, Hgs, Hibadh, Hmbs, Hmmr, Hnmt, Hoxa5, Hpse, Hr, Hrc, Hsf1, Htr5b, Htr7, Hyou1, Iapp, Idh3a, Idh3b, Idh3g, Igfbp3, Igfbp5, Impg1, Impg2, Inha, Insl3, Ipmk, Ireb2, Irs2, Itga7, Itgam, Itgb7, Ivl, Kalrn, Kcna3, Kcnj1, Kcnj12, Kcnj16, Kcnj4, Kcnk10, Kcnn2, Kcnn3, Keap1, Klc1, Klf5, Klf9, Klk1b3, Klrc1, Klrk1, Kynu, Lat, Lbr, Lcat, Lhx1, Lilrb3, Lin7a, Lipe, Lmbrd1, Lmo1, Lrrc15, Ltb4r, Ltc4s, Lxn, Ly6c, Mak, Mal, Maob, Map1lc3b, Mapk1, Mat2a, Matr3, Mbtps1, Mdh1 (PMID 18035473)
- Mdh2, Mecp2, Mgat5, Mllt3, Mmp10, Mmp8, Mmp9, Mobp, Mpc1, Mpst, Myl12b, Msn, Mtarc2, Muc1, Muc13, Muc5ac, Mvk, Myh6, Myh7, Myo5a, Napsa, Nat1, Nat8f1, Ncam1, Necab1, Nectin1, Negr1, Neu3, Nfia, Ngef, Nherf1, Ninj2, Nlgn1, Nlgn3, Nme6, Nme7, Nol3, Nox4, Npb, Npr3, Nptn, Nr4a2, Nrgn, Nucb2, Nup54, Nupr1, Nxf1, Ocm, Odc1, Odf2, Olig1, Pabpc1, Pacsin2, Park7, Pax8, Pcm1, Pcsk5, Pcyt1a, Pcyt2, Pdcd6ip, Pde10a, Pde1a, Pde8a, Pdia3, Pdk2, Pdlim4, Per2, Pex11a, Pex6, Pfkfb1, Pfkm, Pgrmc1, Phlpp1, Pik3r3, Pkd1, Pklr, Plcd1, Plcd4, Pmpcb, Pnlip, Pnma1, Pnmt, Pnoc, Polr2f, Ppat, Ppfia4, Ppia, Ppib, Ppp1ca, Ppp1r14a, Ppp1r14c, Ppp1r17, Ppp1r1a, Ppp2cb, Ppp2r2a, Ppp2r2c, Ppp2r2d, Ppp4r1, Prdx1, Prdx3, Prdx4, Prdx5, Prelp, Prkaa1, Prkag1, Prkcb, Prkci, Prl5a1, Prl8a4, Prlh, Prlr, Prok2, Oprpn, Psma1, Psmb2, Psmb4, Psmc2, Psmc4, Ptch1, Ptk2b, Ptms, Ptpn1, Ptpn2, Ptpn6, Ptpn7, Ptprf, Ptprv, Puf60, Qdpr, Rab14, Rab28, Rab3ip, Rab4b, Rab5a, Rasa1, Rbl2, Rgs19, Rhag, Rida, Rims1, Rnd2, Rnf4, Rnf40, Rnpep, Rpl14, Rpl15, Rpl19, Rpl21, Rpl30, Rpl31 (PMID 18035473)
- Rpl35a, Rpl36a, Rpl39, Rpl4, Rpl6, Rps13, Rps15, Rps15a, Rps17, Rps2, Rps6, Rps9, Rtn4, S100a10, S1pr2, Samsn1, Saraf, Scg2, Sdcbp, Sec31a, Sele, Sell, Septin7, Serpinb7, Serpind1, Setd4, Sez6, Shox2, Slc10a1, Slc12a2, Slc16a7, Slc20a2, Slc24a1, Slc24a2, Slc26a1, Slc26a5, Slc2a2, Slc38a2, Slc38a4, Slc38a5, Slc39a1, Slc4a7, Slc6a12, Slc6a13, Slc6a9, Slc7a2, Slc7a5, Slco3a1, Slco4a1, Slfn3, Smad7, Smc1a, Spag5, Spata2, Spata6, Spink1, Sqle, Sstr2, St6gal1, Stk39, Stx1b, Sumo2, Sval2, Sycp3, Syngr1, Synj1, Syt10, Syt12, Syt5, Taar1, Tbxa2r, Tcf3, Tcf4, Tcp1, Tdrd7, Tgfb1, Tgfb1i1, Thpol1, Tlr4, Tmf1, Tnfsf10, Tnrc6b, Top1, Tpbg, Tpt1, Trpv4, Trpv6, Tst, Twist2, Txn2, Uba52, Ubb, Ubc, Ube2i, Ubr5, Ucp1, Ucp3, UGT1A6, Ugt1a8, Ugt2b35, Unc119, Vof16, Vom1r92, Vps33b, Vps4a, Wnt2b, Wt1, Xcl1, Xdh, Ywhaz, Zfp384, Zfp386, Zfp709, ZNF146, Zfp354c, Zfp483, Zp2, Zscan12, Zwint (PMID 18035473)
- Cebpa, Pparg (PMID 23238999)
- Ccl2 (PMID 19627010)

The compound results in increased expression of mRNA:
- A3galt2, Abcc3, Abcc8, Acaca, Acadm, Acly, Adam10, Adam1a, Adam3, Adap1, Adarb2, Adcy10, Adcy2, Adcy6, Adm, Adora2a, Adrb3, Afp, Agps, Agtr1b, Ak4, Akap1, Aldoc, Alox5, Ampd1, Ampd3, Andpro, Anxa6, Ap2s1, Apaf1, Aqp1, Aqp7, Arnt2, Arpc1b, Asic1, Atp2c2, Aurkb, B3gat2, Baat, Bard1, Barhl2, Bco1, Bet1, Bik, Bmp4, Bok, Bpifa2, Brca1, C3ar1, C4bpb, Cacna1e, Cacna2d1, Calcb, Calcr, Capn5, Casq2, Cavin3, Cby1, Ccdc80, Cckar, Ccl20, Ccl22, Ccn3, Ccnd1, Cd14, Cd151, Cd164, Cd2, Cd200, Cd37, Cd38, Cd59b, Cd63, Cd80, Cd8a, Cdh10, Cdh23, Cdk5rap1, Cdkl3, Cdkn1a, Cdkn2b, Cdon, Cdx2, Cebpb, Cebpd, Cebpg, Cel, Celsr3, Cep170, Chgb, Chn1, Chrna1, Chrna2, Clcn2, Clec10a, Clec2d, Clip2, Clps, Clrn1, Cnga4, Cntf, Cntn6, Col12a1, Col18a1, Col5a2, Cpa3, Cpe, Dusp5, Cpt1b, Crabp2, Crcp, Crlf3, Crybb1, Crybb2, Csde1, Cspg4, Csrp2, Cst3, Ctla4, Ctsd, Cttn, Ctxn1, Cxcl2, Cxcl3, Cyb5r4, Cyct, Cygb, Cyp27b1, Cyp2c11, Cyp4x1, Cyp7a1, Dbn1, Dbp, Dcps, Dctn1, Ddah1, Ddn, Ddr1, Decr2, Dgkb, Dio3, Dlk1, Dll3, Dmbt1, Dnm1, Dnph1, Drd4, Ece1, Ecel1, Eef2k (PMID 18035473)
- Egr1, Ehhadh, Eif2b4, Eif4e, Eif5, Elf1, Elovl6, Enpp1, Entpd1, Ereg, Espn, Extl3, Faah, Faslg, Fbxo2, Fbxo6, Fcer1a, Fcgr2a, Fdx1, Fdxr, Fgf10, Fgfr2, Foxg1, Furin, Fxyd2, Gabrg1, Gata6, Gcm1, Gfi1, Ghrhr, Glrx3, Gls, Gna12, Gna15, Gnai2, Gnao1, Gng8, Gosr1, Gp5, Gpr149, Gpr88, Grb2, Gstp1, Gucy1a2, Gucy2c, Gusb, Hadha, Hapln1, Hdgf, Hemgn, Hes5, Hip1r, Hivep2, Hmgb2, Hnrnpab, Hoxa2, Hrk, Hsd17b3, Hspa13, Htt, Ibsp, Id1, Id3, Ide, Ifitm2, Ikbkb, Il12b, Il18bp, Il1r1, Il1rap, Il1rl1, Il5, Ilk, Inhbc, Inpp5j, Ins2, Itpr1, Itpr3, Jag1, Jak3, Kap, Kcna5, Kcnb1, Kcnh2, Kcnip2, Kcnj11, Kcnk12, Kcnk13, Kcnmb1, Kcnn4, Kcns1, Kif1c, Klf4, Klk1, Klk6, Klrc2, Lalba, Laptm5, Lcat, Lef1, Leprot, Lipf, Lpar1, Lta, Ltb4r2, Ltbp1, Ly49i2, Lypla1, Lzts1, Maf, Mafb, Mag, Manea, Map2k5, Mapk10, Mc5r, Mcam, Mcpt9, Mep1b, Metap2, Mlst8, Mme, Mmp11, Mob4, Mos, Mprip, Mrpl17, Mrpl23, Msmb, Msmo1, Mstn, Msx1, Mtnr1b, Mvd, Myh8, Myl2, Myo1d, Naaladl1, Ndst1, Ndufv3, Necab2, Nefm, Nell1, Nfyc, Nip7, Nkg7, Nmbr, Nme1, Nmur2, Nnat (PMID 18035473)
- Nos2, Nqo1, Nr1d2, Nr1h3, Nr1i3, Nr3c2, Nras, Nrcam, Nrp1, Nsf, Nsmf, Ntrk2, Nudt1, Nup155, Nup58, Nxph3, Obp1f, Opa1, Opcml, Optn, Orm1, Oxt, Oxtr, P2rx6, P2ry12, P2ry2, Pafah1b1, Pafah1b3, Parp1, Pcdha13, Pcsk7, Pc, Pde5a, Pdgfa, Pdlim5, Pdpn, Pdx1, Pdzd2, Pex12, Pex2, Pgam1, Pglyrp1, Phf5a, Phkg1, Phox2a, Pi4k2a, Pi4kb, Pik3c3, Plb1, Plcb4, Pld2, Pln, Plpp1, Polr1b, Ppp1r14b, Ppp1r9b, Ppp3ca, Ppp3cb, Ppp3r2, Prdx2, Prep, Prm2, Prmt1, Prp15, Prph, Prss8, Psma5, Psmb6, Psmb8, Ptafr, Ptgfrn, Ptgs1, Pth, Ptk2, Ptpn12, Ptpn21, Ptprk, Ptpro, Ptprq, Pxmp2, Pzp2, Rab26, Rab27b, Rab3b, Rabggtb, Raf1, Rasd1, Rassf5, Rassf9, Rb1, Rbp2, Reg3a, Reg3b, Rgn, Rgs2, Rgs3, Rgs4, Rgs5, Rgs8, Rhd, Rhoa, Rims3, Rln1, Rnf38, Rps27, Rps6kb1, Rragb, Rtn1, Runx3, Ruvbl1, S100a9, Sag, Sbk1, Scarb1, Scg3, Scn3a, Scn7a, Scnn1a, Scnn1b, Sct, Sdc1, Sdc2, Sdha, Sec11a, Selenow, Sema4f, Septin3, Serinc5, Serpinb10, Serpinh1, Sert1, Sftpb, Sh3gl2, Shh, Sigmar1, Sipa1l1, Slc13a2, Slc14a2, Slc18a3, Slc19a1, Slc22a5, Slc30a2, Slc32a1, Slc3a1, Slc4a4, Slc6a2, Slc9a2, Slco1a8, Slco6c1, Slpi (PMID 18035473)
- Smarcd2, Smc3, Smpd3, SMR2, Snap25, Snca, Sncb, Snrpn, Snx1, Sox11, Spag4, Speg, Spon1, Sptbn1, Src, St6galnac3, St8sia3, Stmn3, Stx1a, Stx2, Stx6, Sult2a1, Sv2a, Svop, Vamp7, Sycn, Sycp1, Syk, Syn2, Synj2, Synpr, Syt13, Syt6, Tacr3, Tap1, Tas2r105, Tas2r114, Tekt1, Tfam, Tgfbr3, Tgm1, Th, Thbs4, Thra, Tjp2, Tmem150a, Tmprss2, Tnfrsf11b, Tnfsf4, Tnni1, Tnni2, Tnni3, Tor1aip1, Tpp1, Trdn, Trpc1, Trpc6, Trpm8, Trpv2, Tsx, Uchl1, Ucn, Ugcg, Ugt8, Uhmk1, Upb1, Usp15, Uxs1, Vamp5, Vax1, Vegp2, Vhl, Vipr2, Vom2r44, Vps45, Vsnl1, Wif1, Ykt6, Zmat3, Zfp354a, Zyx (PMID 18035473)
- Bglap, Ctnnb1, Lrp5 (PMID 23238999)
- Runx2 (PMID 16543677)

Interactions in context:
- the compound inhibits the reaction [Aluminum Chloride results in increased activity of ACHE protein] (PMID 34663170)
- the compound inhibits the reaction [Aluminum Chloride results in increased expression of ACHE mRNA] (PMID 34663170)
- the compound binds to and results in increased activity of AHR protein (PMID 20634293)
- [huanglian-jie-du decoction results in increased abundance of the compound] which results in increased expression of ANG protein (PMID 27435384)
- the compound inhibits the reaction [Carbon Tetrachloride results in decreased activity of ASAH2 protein] (PMID 18226198)
- the compound inhibits the reaction [Aluminum Chloride results in decreased activity of CAT protein] (PMID 34663170)
- the compound inhibits the reaction [Aluminum Chloride results in decreased expression of CAT mRNA] (PMID 34663170)
- the compound inhibits the reaction [Streptozocin results in increased expression of CCL2 protein] (PMID 31696645)
- [geniposide co-treated with phellodendrine co-treated with magnoflorine co-treated with Chlorogenic Acid co-treated with crocin co-treated with the compound co-treated with Berberine Alkaloids] inhibits the reaction [[COL2A1 protein co-treated with Freund's Adjuvant] results in decreased abundance of Amino Acids] (PMID 24709313)
- [geniposide co-treated with phellodendrine co-treated with magnoflorine co-treated with Chlorogenic Acid co-treated with crocin co-treated with the compound co-treated with Berberine Alkaloids] inhibits the reaction [[COL2A1 protein co-treated with Freund's Adjuvant] results in decreased abundance of Pantothenic Acid] (PMID 24709313)
- [geniposide co-treated with phellodendrine co-treated with magnoflorine co-treated with Chlorogenic Acid co-treated with crocin co-treated with the compound co-treated with Berberine Alkaloids] inhibits the reaction [[COL2A1 protein co-treated with Freund's Adjuvant] results in decreased abundance of phenylpyruvic acid] (PMID 24709313)
- [geniposide co-treated with phellodendrine co-treated with magnoflorine co-treated with Chlorogenic Acid co-treated with crocin co-treated with the compound co-treated with Berberine Alkaloids] inhibits the reaction [[COL2A1 protein co-treated with Freund's Adjuvant] results in increased abundance of Allantoin] (PMID 24709313)
- [geniposide co-treated with phellodendrine co-treated with magnoflorine co-treated with Chlorogenic Acid co-treated with crocin co-treated with the compound co-treated with Berberine Alkaloids] inhibits the reaction [[COL2A1 protein co-treated with Freund's Adjuvant] results in increased abundance of Amino Acids] (PMID 24709313)
- [geniposide co-treated with phellodendrine co-treated with magnoflorine co-treated with Chlorogenic Acid co-treated with crocin co-treated with the compound co-treated with Berberine Alkaloids] inhibits the reaction [[COL2A1 protein co-treated with Freund's Adjuvant] results in increased abundance of Carnitine] (PMID 24709313)
- [geniposide co-treated with phellodendrine co-treated with magnoflorine co-treated with Chlorogenic Acid co-treated with crocin co-treated with the compound co-treated with Berberine Alkaloids] inhibits the reaction [[COL2A1 protein co-treated with Freund's Adjuvant] results in increased abundance of Citric Acid] (PMID 24709313)
- [geniposide co-treated with phellodendrine co-treated with magnoflorine co-treated with Chlorogenic Acid co-treated with crocin co-treated with the compound co-treated with Berberine Alkaloids] inhibits the reaction [[COL2A1 protein co-treated with Freund's Adjuvant] results in increased abundance of Creatine] (PMID 24709313)
- [geniposide co-treated with phellodendrine co-treated with magnoflorine co-treated with Chlorogenic Acid co-treated with crocin co-treated with the compound co-treated with Berberine Alkaloids] inhibits the reaction [[COL2A1 protein co-treated with Freund's Adjuvant] results in increased abundance of Creatinine] (PMID 24709313)
- [geniposide co-treated with phellodendrine co-treated with magnoflorine co-treated with Chlorogenic Acid co-treated with crocin co-treated with the compound co-treated with Berberine Alkaloids] inhibits the reaction [[COL2A1 protein co-treated with Freund's Adjuvant] results in increased abundance of phenylacetylglycine] (PMID 24709313)
- [geniposide co-treated with phellodendrine co-treated with magnoflorine co-treated with Chlorogenic Acid co-treated with crocin co-treated with the compound co-treated with Berberine Alkaloids] inhibits the reaction [[COL2A1 protein co-treated with Freund's Adjuvant] results in increased abundance of Succinic Acid] (PMID 24709313)
- [geniposide co-treated with phellodendrine co-treated with magnoflorine co-treated with Chlorogenic Acid co-treated with crocin co-treated with the compound co-treated with Berberine Alkaloids] inhibits the reaction [[COL2A1 protein co-treated with Freund's Adjuvant] results in increased abundance of Uric Acid] (PMID 24709313)
- [geniposide co-treated with phellodendrine co-treated with magnoflorine co-treated with Chlorogenic Acid co-treated with crocin co-treated with the compound co-treated with Berberine Alkaloids] inhibits the reaction [[COL2A1 protein co-treated with Freund's Adjuvant] results in increased abundance of Uridine] (PMID 24709313)
- [geniposide co-treated with phellodendrine co-treated with magnoflorine co-treated with Chlorogenic Acid co-treated with crocin co-treated with the compound co-treated with Berberine Alkaloids] inhibits the reaction [[COL2A1 protein co-treated with Freund's Adjuvant] results in increased secretion of IL1B protein] (PMID 24709313)
- DKK1 protein inhibits the reaction [the compound results in increased expression of CTNNB1 mRNA] (PMID 23238999)
- the compound inhibits the reaction [Tetrachlorodibenzodioxin results in increased activity of CYP1A1 protein] (PMID 15713544)
- the compound inhibits the reaction [Tetrachlorodibenzodioxin results in increased expression of CYP1A1 mRNA] (PMID 15713544)
- DKK1 protein inhibits the reaction [the compound results in increased expression of LRP5 mRNA] (PMID 23238999)
- the compound inhibits the reaction [Aluminum Chloride results in decreased expression of GPX1 mRNA] (PMID 34663170)
- the compound inhibits the reaction [Streptozocin results in decreased expression of HSD3B protein] (PMID 31696645)
- [the compound co-treated with Plant Extracts] inhibits the reaction [Ethylene Glycol results in increased expression of IL6 protein] (PMID 27241030)
- the compound inhibits the reaction [Streptozocin results in increased expression of IL6 protein] (PMID 31696645)
- the compound inhibits the reaction [Dimethylnitrosamine results in increased expression of MMP1 mRNA] (PMID 16270385)
- the compound inhibits the reaction [Carbon Tetrachloride results in increased activity of SMPD2 protein] (PMID 18226198)
- [the compound co-treated with Plant Extracts] inhibits the reaction [Ethylene Glycol results in increased expression of SPP1 protein] (PMID 27241030)
- [the compound co-treated with Plant Extracts] inhibits the reaction [Ethylene Glycol results in increased expression of TF protein] (PMID 27241030)
- the compound inhibits the reaction [Streptozocin results in increased expression of TGFB1 protein] (PMID 31696645)
- the compound inhibits the reaction [Dimethylnitrosamine results in increased expression of TIMP1 protein] (PMID 16270385)
- [the compound co-treated with Plant Extracts] inhibits the reaction [Ethylene Glycol results in increased expression of TNF protein] (PMID 27241030)
- [the compound co-treated with Plant Extracts] inhibits the reaction [Ethylene Glycol results in increased expression of UMOD protein] (PMID 27241030)

Effects on cell and tissue processes:
- the compound inhibits the reaction [Aluminum Chloride results in increased acetylcholinesterase activity], in Hippocampus (PMID 34663170)
- the compound inhibits the reaction [Aluminum Chloride results in increased acetylcholinesterase activity], in Cerebral Cortex (PMID 34663170)
- the compound inhibits the reaction [Streptozocin results in decreased acid phosphatase activity], in Testis (PMID 31696645)
- the compound inhibits the reaction [Aluminum Chloride results in increased apoptotic chromosome condensation], in Hippocampus (PMID 34663170)
- the compound results in increased cell population proliferation, in Osteoblasts, Cell Line, Tumor (PMID 23302510)
- Fulvestrant inhibits the reaction [the compound results in increased cell population proliferation], in Osteoblasts, Cell Line, Tumor (PMID 23302510)
- the compound inhibits the reaction [[Aluminum Chloride results in increased detection of oxidative stress] which results in decreased abundance of Glutathione], in Hippocampus (PMID 34663170)
- the compound inhibits the reaction [[Aluminum Chloride results in increased detection of oxidative stress] which results in decreased abundance of Glutathione], in Cerebral Cortex (PMID 34663170)
- the compound inhibits the reaction [[Aluminum Chloride results in increased detection of oxidative stress] which results in decreased activity of CAT protein], in Hippocampus (PMID 34663170)
- the compound inhibits the reaction [[Aluminum Chloride results in increased detection of oxidative stress] which results in decreased activity of CAT protein], in Cerebral Cortex (PMID 34663170)
- the compound inhibits the reaction [[Aluminum Chloride results in increased detection of oxidative stress] which results in increased abundance of Malondialdehyde], in Hippocampus (PMID 34663170)
- the compound inhibits the reaction [[Aluminum Chloride results in increased detection of oxidative stress] which results in increased abundance of Malondialdehyde], in Cerebral Cortex (PMID 34663170)
- the compound inhibits the reaction [Streptozocin results in decreased D-glutamyltransferase activity], in Testis (PMID 31696645)
- the compound inhibits the reaction [Streptozocin affects epididymis development], in Epididymis (PMID 31696645)
- the compound inhibits the reaction [Aluminum Chloride results in decreased glutathione peroxidase activity], in Hippocampus (PMID 34663170)
- the compound inhibits the reaction [Aluminum Chloride results in decreased glutathione peroxidase activity], in Cerebral Cortex (PMID 34663170)
- the compound inhibits the reaction [Streptozocin results in decreased inflammatory response], in Testis (PMID 31696645)
- the compound inhibits the reaction [Streptozocin results in decreased lactate dehydrogenase activity], in Testis (PMID 31696645)
- the compound inhibits the reaction [[Streptozocin affects lipid catabolic process] which results in increased abundance of Malondialdehyde], in Testis (PMID 31696645)
- the compound inhibits the reaction [Streptozocin affects seminiferous tubule development], in Seminiferous Tubules (PMID 31696645)
- the compound inhibits the reaction [Streptozocin results in decreased spermatogenesis], in Testis (PMID 31696645)
- the compound inhibits the reaction [Aluminum Chloride results in decreased superoxide dismutase activity], in Hippocampus (PMID 34663170)
- the compound inhibits the reaction [Aluminum Chloride results in decreased superoxide dismutase activity], in Cerebral Cortex (PMID 34663170)
- the compound inhibits the reaction [Streptozocin results in decreased superoxide dismutase activity], in Testis (PMID 31696645)
- the compound inhibits the reaction [[Streptozocin affects testosterone biosynthetic process] which results in decreased abundance of Testosterone], in Serum (PMID 31696645)

Compound: Flavonoids (MeSH D005419)
